Automatic matches of the figure's words to Homo sapiens gene names (unchecked): CLDN11, LATS1, LATS2, TAFAZZIN, WWTR1, YAP1, TRAF1, TRAF2, TRAF3, TRAF4, TRAF5, TRAF6, TRAF7, NFKB1, TEAD1, TEAD2, TEAD3, TEAD4, CD40, ARHGEF7, ASCC1, H3P40, RELA, SYT1, GORASP1, WNK1, TNFSF11, TNFRSF11A

Caption: The molecular mechanism elucidated in this study. In the early stage of OTM, the mechanosensor YAP functions through two factors (LATS and TEAD) of the Hippo signaling pathway. While YAP is activated, it may promote OC formation and differentiation by activating NF-κB p65 and RANK, thereby initiating alveolar bone remodeling
Paper: Mechanosensor YAP mediates bone remodeling via NF-κB p65 induced osteoclastogenesis during orthodontic tooth movement. Jie Deng, et al. Prog Orthod. 2025;26(NA). PMC11695529, F7
Pathway figure: Molecular mechanism elucidated in this study
